Organism: Escherichia coli K-12 MG1655
Source: RegulonDB 14.5
Location: 4332181-4333950, reverse strand
Promoter sequences: the transcription start is the capital letter

Genes in order:
1. basR (b4113): DNA-binding transcriptional dual regulator BasR
2. basS (b4112): sensor histidine kinase BasS

Transcription units:
- basR, basS. Unrated evidence, PMID 8282725.

Operon: basRS
